Organism: Xylella fastidiosa (strain 9a5c)

Sub-pathway: AMP from ADP
Step 1 of 1: Adenylate kinase, gene adk (XF_0275), UniProt Q9PGM3, EC 2.7.4.3
  AMP + ATP = 2 ADP [RHEA:12973]
  Location: Cytoplasm
  Function: Catalyzes the reversible transfer of the terminal phosphate group between ATP and AMP. Plays an important role in cellular energy homeostasis and in adenine nucleotide metabolism.
  Evidence for the pathway: by sequence model

Pathway: AMP biosynthesis via salvage pathway (purine metabolism) in Xylella fastidiosa (strain 9a5c).
